Proposed function of BmApaf-1 in response against BmNPV infection by the mitochondrial apoptosis pathway
Bmapaf-1 is Involved in the Response against BmNPV Infection by the Mitochondrial Apoptosis Pathway. Xue-yang Wang, et al. Insects. 2020 Sep;11(9):647. PMC7563707, F8

The proposed function of BmApaf-1 in response against BmNPV infection by the mitochondrial apoptosis pathway. MMP, mitochondrial membrane potential.

Text mining of the figure suggests these Homo sapiens genes: BCL2, MMP9, MMP15, MMP16, MMP17, MMP19, MMP24, MMP28, MMP21, MMP1, MMP2, MMP3, MMP7, MMP8, MMP10, MMP11, MMP12, MMP13, MMP14, MMP23B, MMP20, MMP27, MMP25
